# GCLM
Type: protein
Organism: Homo sapiens
Identifier: P48507
Protein name: Glutamate--cysteine ligase regulatory subunit

Curated causal relations that act on it:
1. NFE2L2 (Nuclear factor erythroid 2-related factor 2) increases the expression of GCLM by transcriptional regulation.
  Evidence (PMID 39534872; Homo sapiens): NFE2L2 is stabilized and translocates to the nucleus, where it dimerizes with sMAF proteins. This complex binds to AREs to mediate the transcription of genes involved in iron metabolism, GSH metabolism, and ROS detoxification.Importantly, GCLC, GCLM, GSS, and GSR are transcriptional targets of NFE2L2. Their upregulation is implicated in conferring resistance to ferroptosis across various contexts, including chemotherapy and radiation therapy